How the crosstalk between innate immune sensors and metabolic pathways affect the outcome of Brucella abortus infection?
How the crosstalk between innate immune sensors and metabolic pathways affect the outcome of Brucella abortus infection?. Sergio C. Oliveira, et al. Front Microbiol. 2022;13:995219. PMC9403860, F1

Overview of the role of innate immune receptors in immunometabolism. (A) TLR (toll-like receptors) stimulation activates the NF-κB (nuclear factor kappa B) pathway and the transcription factor HIF-1α (hypoxia-inducible factor-1α), thereby inducting the metabolic reprogramming toward glycolysis. Additionally, TLR stimulation also activates the PI3K-AKT-mTOR (phosphatidylinositol 3-kinase-protein kinase B-mechanistic target of rapamycin) pathway, a signaling pathway that plays a critical role in inducing the metabolic reprogramming and glycolysis. Further, Brucella activates TLRs signaling through MyD88-dependent glycolysis that results in itaconate production and restriction of Brucella infection. (B) Bacterial DNA and the M2 isoform of pyruvate kinase muscle 2 (PKM2)-dependent aerobic glycolysis activates AIM2 leading to IL-β secretion and pyroptosis. (C) During B. abortus infection, STING activation increases intracellular succinate levels and mROS (mitochondrial reactive oxygen species) production that contributes to HIF-1α stabilization. HIF-1α drives the metabolic reprogramming in infected macrophages, increasing glycolysis and reducing OXPHOS (mitochondrial oxidative phosphorylation).

Automatic matches of the figure's words to Homo sapiens gene names (unchecked): HIF1A, MTOR, MYD88, AIM2, IL1B
